Oas1b: innate immunity interactions
Curated in InnateDB. Organism: Mus musculus.

- Oas1b interacts with Stat2 (physical association; Oas1b dna). chromatin immunoprecipitation assay, macrophage, bone marrow, PMID 21379341